Organism: Homo sapiens
Category: Metabolic

Compounds and other labels in the diagram:
Amino acids; Protein

Pathway: Wormwood Drug Metabolism (SMP0129312)